SynGO synapse annotation of Pum2
GO-CAM causal activity model. Organism: Rattus norvegicus.
Rationale: Figure 1: Pum2 negatively regulates dendritic outgrowth. Loss of Pum2 leads to enhanced dendritic arborization, and overexpression of Pum2 causes the reverse effect. Figure 2: Pum2 regulates dendritic spine morphology and mEPSC frequency. Figure 3: Pum2 regulates excitatory synapse numbers.. Experimental description: M&M: "Rat hippocampal neurons were cultured and transiently transfected as described"
Gene products: Pum2

Annotated activities:
1. activity of Pum2 [RNAi, cell-based assay, confocal microscopy, patch-clamp recording: PMID 20133610]
   part of: regulation of postsynapse assembly [PMID 20133610]